PolyGlcNAc-containing exopolymers enable surface penetration by non-motile Enterococcus faecalis
PolyGlcNAc-containing exopolymers enable surface penetration by non-motile Enterococcus faecalis. Yusibeska Ramos, et al. PLoS Pathog. 2019 Feb;15(2):e1007571. PMC6386517, F6

(A) RpiA is required to generate ribulose-5-phosphate, a substrate that could be converted into fructose 6-phosphate (Fructose-6P) in the non-oxidative phase of the pentose phosphate pathway. (B) GlnA generates glutamine from glutamate and ammonia. (C) Cellular fructose-6P and glutamine converge in the hexosamine biosynthetic pathway to ultimately generate UDP-GlcNAc, which is used by EpaX to synthesize an enterococcal polyGlcNAc-containing polymer, which could be a decoration of the rhamnopolysaccharide EPA (D) or a yet unknown polymer (E). These polyGlcNAc-containing polysaccharides are extracellularly localized (F) and promote the movement and penetration of E. faecalis into semisolid surfaces (G) or through human epithelial cell monolayers (H). In the absence of a functional RpiA or GlnA, the levels of UDP-GlcNAc are not sufficient to promote polysaccharide synthesis, thus blocking efficient surface penetration and/or translocation.

Automatic matches of the figure's words to Homo sapiens gene names (unchecked): RPIA
